NRBF2 (nuclear receptor binding factor 2)
Signalling relations curated in SPIKE. Organism: Homo sapiens.

Interacts with: DDB1 (IP) [PMID 20562859]; CPVL (IP) [PMID 20562859]; RXRA (IP) [PMID 16189514]; RARA (IP) [PMID 10786636, 16713569]; PPARA (IP) [PMID 16189514]; SMC3 (IP) [PMID 20562859]